EC 1.14.13.178: methylxanthine N1-demethylase (BRENDA)
Reaction: Caffeine + O2 + NAD(P)H + H+ = Theobromine + NAD(P)+ + H2O + formaldehyde
Class: Oxidoreductases > Acting on paired donors, with incorporation or reduction of molecular oxygen > With NADH or NADPH as one donor, and incorporation of one atom of oxygen into the other donor
Synonyms: ndmA, P450-d
BRENDA pathways: purine metabolism
KEGG pathways: Biosynthesis of secondary metabolites; Caffeine metabolism; Microbial metabolism in diverse environments
MetaCyc pathways: caffeine degradation I (main, plants); caffeine degradation III (bacteria, via demethylation); theophylline degradation

Protein in Pseudomonas putida: ndmA (H9N289) [Summers 2011, Summers 2012]
Reaction and mechanism in Pseudomonas putida: caffeine + O2 + NAD(P)H + H+ = theobromine + NAD(P)+ + H2O + formaldehyde ((1)) [Summers 2011]; paraxanthine + O2 + NAD(P)H + H+ = 7-methylxanthine + NAD(P)+ + H2O + formaldehyde ((3)) [Summers 2011]; theophylline + O2 + NAD(P)H + H+ = 3-methylxanthine + NAD(P)+ + H2O + formaldehyde ((2)) [Summers 2011]
Natural substrates and products in Pseudomonas putida: caffeine + O2 + NAD(P)H + H+ -> theobromine + NAD(P)+ + H2O + formaldehyde (the enzyme forms part of the degradation pathway of methylxanthines. The activity of the enzyme is dependent on electron transfer from NADH via a redox-center-dense Rieske reductase, NdmD) [Summers 2012]; paraxanthine + O2 + NAD(P)H + H+ -> 7-methylxanthine + NAD(P)+ + H2O + formaldehyde (the enzyme forms part of the degradation pathway of methylxanthines. The activity of the enzyme is dependent on electron transfer from NADH via a redox-center-dense Rieske reductase, NdmD) [Summers 2012]; theophylline + O2 + NAD(P)H + H+ -> 3-methylxanthine + NAD(P)+ + H2O + formaldehyde (the enzyme forms part of the degradation pathway of methylxanthines. The activity of the enzyme is dependent on electron transfer from NADH via a redox-center-dense Rieske reductase, NdmD) [Summers 2012]
Substrates and products in Pseudomonas putida: caffeine + O2 + NAD(P)H + H+ -> theobromine + NAD(P)+ + H2O + formaldehyde [Summers 2011]; paraxanthine + O2 + NAD(P)H + H+ -> 7-methylxanthine + NAD(P)+ + H2O + formaldehyde [Summers 2011]; theophylline + O2 + NAD(P)H + H+ -> 3-methylxanthine + NAD(P)+ + H2O + formaldehyde [Summers 2011]; 1-methylxanthine + O2 + NADH + H+ -> xanthine + NAD+ + H2O + formaldehyde [Summers 2012]; caffeine + O2 + NADH + H+ -> theobromine + NAD+ + H2O + formaldehyde (the activity of the enzyme is dependent on electron transfer from NADH via a redox-center-dense Rieske reductase, NdmD) [Summers 2012]; no activity with theobromine, 3-methylxanthine and 7-methylxanthine [Summers 2012]; paraxanthine + O2 + NADH + H+ -> 7-methylxanthine + NAD+ + H2O + formaldehyde [Summers 2012]; theophylline + O2 + NADH + H+ -> 3-methylxanthine + NAD+ + H2O + formaldehyde [Summers 2012]
Cofactors in Pseudomonas putida: NADH (a reductase component with cytochrome c reductase activity transfers reducing equivalents from NAD(P)H to the enzyme. NADH is the preferred substrate of the reductase component. Activity with NADPH is 22% of that with NADH) [Summers 2011]; NADPH (a reductase component with cytochrome c reductase activity transfers reducing equivalents from NAD(P)H to the enzyme. NADH is the preferred substrate of the reductase component. Activity with NADPH is 22% of that with NADH) [Summers 2011]; NADH (electron transfer from NADH via a redox-center-dense Rieske reductase, NdmD) [Summers 2012]
Metals and ions in Pseudomonas putida: non-heme iron (a non-heme iron oxygenase) [Summers 2011]; non-heme iron (a non-heme iron oxygenase. Contains approximately 2 mol of acid labile sulfur and 2 mol of iron per mol of enzyme monomer) [Summers 2012]
KM in Pseudomonas putida: 0.0091 mM for theophylline (pH 7.5, 30°C) [Summers 2012]; 0.037 mM for Caffeine (pH 7.5, 30°C) [Summers 2012]; 0.053 mM for paraxanthine (pH 7.5, 30°C) [Summers 2012]; 0.27 mM for 1-Methylxanthine (pH 7.5, 30°C) [Summers 2012]
kcat in Pseudomonas putida: 0.27 s-1 for 1-Methylxanthine (pH 7.5, 30°C) [Summers 2012]; 1.38 s-1 for theophylline (pH 7.5, 30°C) [Summers 2012]; 2.17 s-1 for paraxanthine (pH 7.5, 30°C) [Summers 2012]; 3.17 s-1 for Caffeine (pH 7.5, 30°C) [Summers 2012]
kcat/KM in Pseudomonas putida: 1 mM-1 s-1 for 1-Methylxanthine (pH 7.5, 30°C) [Summers 2012]; 40.9 mM-1 s-1 for paraxanthine (pH 7.5, 30°C) [Summers 2012]; 85.7 mM-1 s-1 for Caffeine (pH 7.5, 30°C) [Summers 2012]; 151.6 mM-1 s-1 for theophylline (pH 7.5, 30°C) [Summers 2012]
Function in Pseudomonas putida: physiological function (the enzyme forms part of the degradation pathway of methylxanthines) [Summers 2012]
Subunits in Pseudomonas putida: the soluble N-demethylase holoenzyme is composed of two components, a reductase component with cytochrome c reductase activity (Ccr) and a two-subunit N-demethylase component (Ndm). Ndm, with a native molecular mass of 240000 Da, is composed of NdmA (40000 Da) and NdmB (35000 Da). Ccr transfers reducing equivalents from NAD(P)H to Ndm, which catalyses an oxygen-dependent N-demethylation of methylxanthines to xanthine, formaldehyde and water [Summers 2011]; x * 40000, SDS-PAGE [Summers 2012]; x * 40200, calculated from sequence [Summers 2012]
Molecular weight in Pseudomonas putida: 40000 Da (x * 40000, SDS-PAGE) [Summers 2012]; 40200 Da (x * 40200, calculated from sequence) [Summers 2012]
pH optimum in Pseudomonas putida: 7.5 (assay at) [Summers 2011, Summers 2012]
Temperature optimum in Pseudomonas putida: 30 °C (assay at) [Summers 2011, Summers 2012]
Cloning in Pseudomonas putida: His-tagged fusion protein, expression in Escherichia coli [Summers 2012]
Names used in Pseudomonas putida: ndmA [Summers 2011, Summers 2012]

Protein in Pseudomonas putida CBB5: ndmA (H9N289) [Summers 2011, Summers 2012]
Natural substrates and products in Pseudomonas putida CBB5: caffeine + O2 + NAD(P)H + H+ -> theobromine + NAD(P)+ + H2O + formaldehyde (the enzyme forms part of the degradation pathway of methylxanthines. The activity of the enzyme is dependent on electron transfer from NADH via a redox-center-dense Rieske reductase, NdmD) [Summers 2012]; paraxanthine + O2 + NAD(P)H + H+ -> 7-methylxanthine + NAD(P)+ + H2O + formaldehyde (the enzyme forms part of the degradation pathway of methylxanthines. The activity of the enzyme is dependent on electron transfer from NADH via a redox-center-dense Rieske reductase, NdmD) [Summers 2012]
Substrates and products in Pseudomonas putida CBB5: caffeine + O2 + NAD(P)H + H+ -> theobromine + NAD(P)+ + H2O + formaldehyde [Summers 2011]; paraxanthine + O2 + NAD(P)H + H+ -> 7-methylxanthine + NAD(P)+ + H2O + formaldehyde [Summers 2011]; theophylline + O2 + NAD(P)H + H+ -> 3-methylxanthine + NAD(P)+ + H2O + formaldehyde [Summers 2011]; caffeine + O2 + NADH + H+ -> theobromine + NAD+ + H2O + formaldehyde (the activity of the enzyme is dependent on electron transfer from NADH via a redox-center-dense Rieske reductase, NdmD) [Summers 2012]; no activity with theobromine, 3-methylxanthine and 7-methylxanthine [Summers 2012]; theophylline + O2 + NADH + H+ -> 3-methylxanthine + NAD+ + H2O + formaldehyde [Summers 2012]

Protein in Homo sapiens: studied in [Sarkar 1992]
Natural substrates and products in Homo sapiens: theophylline + O2 + NADPH + H+ -> 3-methylxanthine + NADP+ + H2O + formaldehyde (i.e. 1,3-dimethylxanthine) [Sarkar 1992]
Cofactors in Homo sapiens: NADPH (required) [Sarkar 1992]
Localisation in Homo sapiens: microsome [Sarkar 1992]
Source tissue in Homo sapiens: liver [Sarkar 1992]
Names used in Homo sapiens: P450-d [Sarkar 1992]

References:
[Summers 2011] Summers, R.M.; Louie, T.M.; Yu, C.L.; Subramanian, M. Characterization of a broad-specificity non-haem iron N-demethylase from Pseudomonas putida CBB5 capable of utilizing several purine alkaloids as sole carbon and nitrogen source (2011), Microbiology, 157, 583-592.
[Summers 2012] Summers, R.M.; Louie, T.M.; Yu, C.L.; Gakhar, L.; Louie, K.C.; Subramanian, M. Novel, highly specific N-demethylases enable bacteria to live on caffeine and related purine alkaloids (2012), J. Bacteriol., 194, 2041-2049.
[Sarkar 1992] Sarkar, M.; Hunt, C.; Guzelian, P.; Karnes, H. Characterization of human liver cytochromes P-450 involved in theophylline metabolism (1992), Drug Metab. Dispos., 20, 31-37.